OR51I2 (Homo sapiens): relations recorded in Comparative Toxicogenomics Database
Gene-to-gene relations here were derived automatically, often by joining two papers through a shared chemical. They need not mean that one gene acts on the other.

OR51I2 is affected by (+)-catechin [PMID 24763279]; CGP 52608 [PMID 28238834]; benzo[a]pyrene [PMID 27901495]; crocidolite asbestos [PMID 17331233]; sodium arsenite [PMID 29301061].
OR51I2 is in a complex with RORA.